Caption: Pathway and functional analysis of the P450 gene. (A) The pathway map for the metabolism of xenobiotics by cytochrome P450 was obtained from the statistical analysis of DEG metabolic pathways from KEGG database comparison; (B,C) the Directed Acyclic Graph (DAG) of the biological process and molecular function for P450-related differential genes was obtained by GO enrichment analysis using topGO. The depth of the color represents the degree of enrichment, with a darker color representing a higher degree of enrichment.
Paper: Transcriptome-Wide Analysis Reveals Key DEGs in Flower Color Regulation of Hosta plantaginea (Lam.) Aschers. Jingying Zhang, et al. Genes (Basel). 2020 Jan;11(1):31. PMC7017146, F5
Pathway figure: Pathway and functional analysis of the P450 gene
